Pathway figure: Role of Autophagy in HIV Pathogenesis and Drug Abuse
Paper: Role of Autophagy in HIV Pathogenesis and Drug Abuse. Lu Cao, et al. Mol Neurobiol. ;54(8):5855-5867. PMC5362350, Figure 1
Text mining of the figure suggests these Homo sapiens genes: MTOR, ULK1, ATG13, ATG10, ATG7, ATG12, ATG14, ATG5

Caption: Autophagy is a catabolic process in which excessive or damaged proteins and cellular organelles are degraded in autophagosomes. Drugs bind to surface receptors such as opioid, mGluR5, and sigma-1 receptors, leading to series of downstream molecular event. The mammalian target of rapamycin (mTOR) suppresses autophagy pathway when nutrient condition is adequate for normal cellular function. In the context of drugs, ULK1 complex is activated upon suppression of mTOR, leading to initiation of autophagy. The formation of autophagosome requires PI3KIII/Beclin-1 complex. The conjugation of Atg16, Atg12, and LC3 is critical for the elongation of the vesicular membrane. LC3II, the lipidated form of LC3, presents on both the outer and inner membrane of autophagosome, therefore is widely used as an autophagic marker protein. The mature autophagosome then fuses with a lysosome to form an autophagolysosome. The contents that is sequestered by autophagosome are degraded by lysosomal enzymes.
